A drug

Properties:
Formula: C12H12FN5O3
Exact mass: 293.0924
Mol weight: 293.25

Efficacy:
Antiviral, Reverse transcriptase inhibitor

Targets:
HIV-1 reverse transcriptase

Pathways of the targets:
Viral genome structure (ko03230)
Viral replication (ko03240)
Viral life cycle - HIV-1 (ko03250)

This drug is Islatravir (USAN).
KEGG drug D11432

Classification:
Antimicrobials > Antivirals > Genome replication inhibitor > HIV reverse transcriptase inhibitor

Comment:
Chemical structure group: DG03126
Product (mixture): D13246<JP>

Cross-references:
CAS: 865363-93-5
PubChem: 384585409
ChEBI: 747369
